Cebpg: innate immunity interactions
Curated in InnateDB. Organism: Mus musculus.

Cebpg interacts with Ighg1 (physical association; Ighg1 dna). electrophoretic mobility supershift assay, prostate cancer cell line, PMID 11466373
Cebpg physically interacts with Sp1 (physical interaction; Cebpg dna). affinity chromatography technology, epithelial cell, mammary epithelium, PMID 17471507; chromatin immunoprecipitation assays, epithelial cell, mammary epithelium, PMID 17471507
Cebpg physically interacts with Stat3 (physical interaction; Cebpg dna). affinity chromatography technology, epithelial cell, mammary epithelium, PMID 17471507; chromatin immunoprecipitation assays, epithelial cell, mammary epithelium, PMID 17471507
Cebpg physically interacts with Zbtb17 (physical interaction). chromatin immunoprecipitation assays, epithelial cell, mammary epithelium, PMID 17471507
Creb1 physically interacts with Cebpg (physical interaction). chromatin immunoprecipitation assays, epithelial cell, mammary epithelium, PMID 17471507
Il6 interacts with Cebpg (physical association; Il6 dna). electrophoretic mobility supershift assay, B cell, B-lymphoma cell line, PMID 12177065; electrophoretic mobility supershift assay, B cell, B-lymphoma cell line, PMID 19782405
Myc physically interacts with Cebpg (physical interaction). chromatin immunoprecipitation assays, epithelial cell, mammary epithelium, PMID 17471507
Ncoa1 physically interacts with Cebpg (physical interaction). chromatin immunoprecipitation assays, epithelial cell, mammary epithelium, PMID 17471507
Smarca4 physically interacts with Cebpg (physical interaction). chromatin immunoprecipitation assays, epithelial cell, mammary epithelium, PMID 17471507
Tbp physically interacts with Cebpg (physical interaction). chromatin immunoprecipitation assays, epithelial cell, mammary epithelium, PMID 17471507